# deoxyadenosine:orthophosphate ribosyltransferase
KEGG reaction R02557

Equation
Deoxyadenosine + Orthophosphate <=> Adenine + 2-Deoxy-D-ribose 1-phosphate

Compounds
* Orthophosphate (C00009, H3PO4)
* Adenine (C00147, C5H5N5)
* Deoxyadenosine (C00559, C10H13N5O3)
* 2-Deoxy-D-ribose 1-phosphate (C00672, C5H11O7P)

Substrate-product pairs
* Adenine / Deoxyadenosine (RC00063)

Pathways
* Purine metabolism (map00230)
* Metabolic pathways (map01100)
* Nucleotide metabolism (map01232)

Enzymes
* purine-nucleoside phosphorylase (EC 2.4.2.1)

Orthologs
* purine-nucleoside phosphorylase (punA, PNP, K03783): human PNP; budding yeast PNP1; E. coli xapA
* purine-nucleoside phosphorylase (deoD, K03784): E. coli deoD

Cross-references
* RHEA: 27745
